periodate-oxidized adenosine
Homo sapiens, Comparative Toxicogenomics Database, MeSH C027579

Periodate-oxidized adenosine affects the expression of mRNA:
- A1CF, ACAT1, ACAT2, ACSL4, ACY1, ADM, AGXT, AKR1D1, ALDH4A1, ALDH6A1, ANPEP, ANXA6, ANXA9, APOC3, AQP3, ARG2, ARHGDIA, ASS1, ATF3, ATF5, ATP2C1, AUH, BARD1, BBC3, BCL2L1, BRD2, BRIP1, C8A, CAT, CAVIN2, CCN1, CDKN1A, CEP76, CETN2, CPT1A, CSTA, CYP4F11, CYP4F2, CYP51A1, CYP7A1, DDC, DEPP1, DHCR7, DHFR, DMD, DNPH1, DPYD, DUSP6, DUT, EBP, EGR1, EHHADH, ELOVL2, EPHA2, F2RL1, FABP1, FAS, FBXW7, FDPS, FDXR, FERMT2, FGFR4, FLNB, FMO5, FTCD, GATD3, GBE1, GDF15, GINS1, GINS2, GJB1, GLS, GLS2, GLT8D1, GLUD1, GNAI1, GNE, GOT1, GREB1, GSK3B, GSTM4, H1-10, H2AC18, H2BC5, HACD1, HADH, HAL, HDAC4, HEXIM1, HMGCR, HSD17B4, HSPA4L, IDH2, IDI1, IER5, IGFBP7, IMPDH2, INHBE, INPP1, IQGAP2, IRS1, ITIH3, ITPR2, JAG1, KDM6A, KITLG, KLF5, KLHDC2, KLHL7, KNG1, KPNA1, KRT8, LAPTM5, LGALS2, LIPG, LPGAT1, MAT1A, MCCC1, MCM6, MDM2, MLXIPL, MMP11, MOSPD1, MST1, MT1X, MYLK, MYO5A, NDUFA7, NFAT5, NIPSNAP1, NIPSNAP2, NNT, NR1H4, NREP, NUPR1, OPN3, PAH, PCK2, PCSK6, PCYT2, PDZK1, PECR, PELO, PGF, PHLDA2, PHYH, PIDD1, PIGN, PIPOX, PLA2G2A (PMID 17097637)
- PLK2, PLPP3, PLTP, PMAIP1, PPP3CB, PXMP2, PYCARD, RALGPS1, RBM47, RELN, RGN, RNF144A, SARDH, SAT1, SAV1, SCD, SCGN, SCMH1, SERPINA6, SERPINC1, SERPINE1, SERPINF2, SH3BGRL3, SKP2, SLC13A3, SLC22A3, SLC2A10, SLC2A4RG, SLC33A1, SLC38A3, SLC4A7, SLC6A8, SMCO4, SMOX, SNX17, SOAT2, SORBS2, SOX18, SPP1, SRD5A1, ST3GAL1, STK17A, SULT2A1, TCF3, TFR2, TIGAR, TIMP1, TKFC, TNFRSF10B, TNFRSF10D, TP53I3, TRIAP1, TRIB1, TUBB6, UNG, VIL1, YBX3, YKT6, ZMAT3, ZNF165 (PMID 17097637)

Interactions in context:
- periodate-oxidized adenosine affects the folding of and results in increased activity of BAX protein (PMID 16007140)
- periodate-oxidized adenosine inhibits the reaction [Dimethyl Sulfoxide promotes the reaction [Alitretinoin results in increased expression of CD38 mRNA]] (PMID 15964820)
- periodate-oxidized adenosine inhibits the reaction [Dimethyl Sulfoxide promotes the reaction [Alitretinoin results in increased expression of CYP27A1 mRNA]] (PMID 15964820)
- periodate-oxidized adenosine inhibits the reaction [Dimethyl Sulfoxide promotes the reaction [Rifampin results in increased expression of CYP3A4 mRNA]] (PMID 31877331)
- periodate-oxidized adenosine inhibits the reaction [sodium arsenite results in increased expression of FTH1 mRNA] (PMID 23699174)
- periodate-oxidized adenosine inhibits the reaction [Dimethyl Sulfoxide promotes the reaction [Alitretinoin results in increased acetylation of H4C16 protein]] (PMID 15964820)
- periodate-oxidized adenosine inhibits the reaction [Dimethyl Sulfoxide results in increased methylation of H4C16 protein] (PMID 15964820)
- periodate-oxidized adenosine inhibits the reaction [Alitretinoin results in increased expression of TGM2 mRNA] (PMID 15964820)
- periodate-oxidized adenosine inhibits the reaction [Dimethyl Sulfoxide promotes the reaction [Alitretinoin results in increased expression of TGM2 mRNA]] (PMID 15964820)

Effects on cell and tissue processes:
- periodate-oxidized adenosine affects the reaction [sodium arsenite results in increased protein localization to cytoplasmic stress granule], in HeLa Cells (PMID 24205981)
- periodate-oxidized adenosine affects the reaction [[sodium arsenite results in increased protein localization to cytoplasmic stress granule] which affects the localization of SERBP1 protein], in HeLa Cells (PMID 24205981)
